Pathway figure: DmdR mediated regulation of DMSP catabolism
Paper: Regulation of DMSP organosulfur cycling in ubiquitous Roseobacter marine bacteria. Hui-Hui Fu, et al. EMBO J. 2026 Mar;45(6). PMC12992908, F5

Caption: (A) When DMSP concentration is low, the DmdR dimer binds to dmd box sequences in the promoter region of dmdA-acuI (including dmdEF in many cases), resulting in repression of DMSP demethylation, oxidative stress protection and downstream DMSP cleavage (catalyzed by enzyme AcuI), ensuring conditions that favor its intracellular accumulation. (B) When DMSP concentration increases, ddd gene expression is increased, leading to enhanced DMSP cleavage and accumulation of the DmdR effector acryloyl-CoA through the action of PrpE. DmdR binds to its acryloyl-CoA effector. Holo-DmdR with lower affinity to dmd boxes dissociates from the dmdA-acuI promoter derepressing transcription. This upregulates expression of the demethylation pathway and the AcuI enzyme of the DMSP cleavage pathway, that detoxifies acryloyl-CoA and enables DMSP’s use as a carbon and sulfur source. Enhanced DMSP demethylation results in reactive oxygen species (ROS) production and oxidative stress, which can be alleviated via the action of the peroxidase DmdF and, potentially, DmdE and DinB, whose expression is also derepressed
